Virtual Cell model, repository virtualcell/vcdb: CM_PM19804630::Activation_Mek

cloned from 'CM_PM19804630::Activation_Mek' owned by user ModelBrick
cloned from 'Agarwal CM-PM-MB2::Orton2009 - ModelBrick_Mek' owned by user savi06
cloned from 'Orton2009 - ModelBrick_Mek' owned by user mblinov
cloned from 'Orton2009 - ModelBrick_Mek' owned by user cab15130


Species
- species_6: symbol Raf1_act; initial (1800.0 * (t > 1.0) * (t < 3.0))
- species_8: symbol Mek_act; initial 0
- species_9: symbol Mek; initial 600000
- species_23: symbol bRaf_act; initial (14000.0 * (t > 1.0) * (t < 7.0))
- species_26: symbol PP2A_act; initial 120000

Reactions
1. Mek_Activation: species_9 => species_8
   modifier: species_6
   rate = (Kcat * Raf1_act * Mek / (km + Mek))
   with km = km_Mek_act mmol.ml-1, Kcat = Kcat_Mek_act min-1
   in cell
2. Mek_Deactivation: species_8 => species_9
   modifier: species_26
   rate = (Kcat * PP2A_act * Mek_act / (km + Mek_act))
   with km = km_Mek_deact mmol.ml-1, Kcat = Kcat_Mek_deact min-1
   in cell
3. Mek_Activation_bRaf: species_9 => species_8
   modifier: species_23
   rate = (kcat * bRaf_act * Mek / (km + Mek))
   with km = km_Mek_act mmol.ml-1, kcat = Kcat_Mek_act min-1
   in cell

Parameters
km_Mek_deact = 518753 mmol.ml-1; Kcat_Mek_act = 185.759 min-1; km_Mek_act = 4.76835e+06 mmol.ml-1; Kcat_Mek_deact = 2.83243 min-1